Network: HSV ICP34.5 to PKR-eIF2alpha signaling pathway
KEGG network element N00572, Homo sapiens
Type: Pathogen

Definition:
ICP34.5 == PPP1C -| EIF2S1

Steps:
1. ICP34.5 (RL1) forms a complex with PPP1C (PPP1CA, PPP1CB, PPP1CC).
2. PPP1C inhibits EIF2S1.

Perturbants:
  K19437 (ICP34.5)  RL1; HSV1 neurovirulence factor ICP34.5

Genes:
  PPP1CA; protein phosphatase 1 catalytic subunit alpha (GeneID 5499)
  PPP1CB; protein phosphatase 1 catalytic subunit beta (GeneID 5500)
  PPP1CC; protein phosphatase 1 catalytic subunit gamma (GeneID 5501)
  EIF2S1; eukaryotic translation initiation factor 2 subunit alpha (GeneID 1965)

Network maps:
  Herpes simplex virus 1 (HSV-1) (nt06168)

Pathways:
  Herpes simplex virus 1 infection (hsa05168)

Diseases:
  Herpes simplex virus infection (H00365)

References:
  Grandi P et al. Design and application of oncolytic HSV vectors for glioblastoma therapy. Expert Rev Neurother 9:505-17 (2009) doi:10.1586/ern.09.9
  He B et al. The gamma(1)34.5 protein of herpes simplex virus 1 complexes with protein phosphatase 1alpha to dephosphorylate the alpha subunit of the eukaryotic translation initiation factor 2 and preclude the shutoff of protein synthesis by  double-stranded RNA-activated protein kinase. Proc Natl Acad Sci U S A 94:843-8 (1997) PMID:9023344
  Leib DA. Counteraction of interferon-induced antiviral responses by herpes simplex viruses. Curr Top Microbiol Immunol 269:171-85 (2002) doi:10.1007/978-3-642-59421-2_11
  Walsh D and Mohr I. Viral subversion of the host protein synthesis machinery. Nat Rev Microbiol 9:860-75 (2011) doi:10.1038/nrmicro2655
